Short-Term Effects of Vagus Nerve Stimulation on Learning and Evoked Activity in Auditory Cortex
Short-Term Effects of Vagus Nerve Stimulation on Learning and Evoked Activity in Auditory Cortex. Jesyin Lai, et al. eNeuro. 2021 May-Jun;8(3):ENEURO.0522-20.2021. PMC8240839, F10

Two possible pathways by which VNS could mediate changes in A1 spiking activity. In the short-term, reversible pathway, VNS evokes changes in pupil size that are correlated with neural excitability. In the long-term, persistent pathway, which may be gated by the rapid and reversible changes, VNS produces long-term plasticity related to learning. The net change in the A1 response is the sum of short-term and long-term effects, .
